lysine-specific demethylase 6A
KEGG ortholog K11447
Symbol: UTX, KDM6A
EC: 1.14.11.68

Pathways
* Transcriptional misregulation in cancer (map05202)

Diseases
* Kabuki syndrome (H00570)
* Medulloblastoma (H01667)

Functional classification
* KEGG Orthology (KO) > Brite Hierarchies > Protein families: genetic information processing > Chromosome and associated proteins
* Enzymes > 1. Oxidoreductases > 1.14  Acting on paired donors, with incorporation or reduction of molecular oxygen > 1.14.11  With 2-oxoglutarate as one donor, and incorporation of one atom of oxygen into each donor > 1.14.11.68  [histone H3]-trimethyl-L-lysine27 demethylase
* Chromosome and associated proteins > Eukaryotic type > Histone modification proteins > HMT complexes > MLL3/MLL4 complex
* Chromosome and associated proteins > Eukaryotic type > Histone modification proteins > Histone demethylases

Genes in model organisms
* Homo sapiens (human): KDM6A
* Mus musculus (house mouse): Kdm6a, Uty
* Drosophila melanogaster (fruit fly): Utx
* Caenorhabditis elegans (nematode): jmjd-3.3, utx-1, jmjd-3.1, jmjd-3.2
* Rattus norvegicus (rat): Uty, Kdm6a
* Danio rerio (zebrafish): kdm6al, kdm6a

Cross-references
* GO: 0071558

References
* Agger K et al. UTX and JMJD3 are histone H3K27 demethylases involved in HOX gene regulation and development. Nature 449:731-4 (2007) doi:10.1038/nature06145
* Lee MG et al. Demethylation of H3K27 regulates polycomb recruitment and H2A ubiquitination. Science 318:447-50 (2007) doi:10.1126/science.1149042
